A biochemical reaction

## Equation
11-Oxo-beta-amyrin + Oxygen + [Reduced NADPH---hemoprotein reductase] <=> 30-Hydroxy-11-oxo-beta-amyrin + [Oxidized NADPH---hemoprotein reductase] + H2O

## Compounds
* H2O (C00001, H2O)
* Oxygen (C00007, O2)
* [Reduced NADPH---hemoprotein reductase] (C03024)
* [Oxidized NADPH---hemoprotein reductase] (C03161)
* 11-Oxo-beta-amyrin (C19943, C30H48O2)
* 30-Hydroxy-11-oxo-beta-amyrin (C20510, C30H48O3)

## Substrate-product pairs
* 11-Oxo-beta-amyrin / 30-Hydroxy-11-oxo-beta-amyrin (RC00257)

Name of this reaction: 11-oxo-beta-amyrin,[reduced NADPH---hemoprotein reductase]:oxygen oxidoreductase (30-hydroxylating)
KEGG reaction R10313

## Enzymes
* 11-oxo-beta-amyrin 30-oxidase (EC 1.14.14.115)
* Transferred to (EC 1.14.13.173)

## Comment
* the first step of three-step reaction (see R10316, R10313+R10314+R10315)

## Cross-references
* RHEA: 35506
